L-citrulline degradation

Organisms with evidence: Aeromonas caviae, Aphanocapsa, Arabidopsis thaliana col, Giardia intestinalis, Halobacterium salinarum, Lactobacillus hilgardii, Lactobacillus plantarum, Mycoplasma hominis, Mycoplasma pneumoniae M129, Oenococcus oeni, Pseudomonas aeruginosa, Spiroplasma citri, Streptococcus ratti, Treponema denticola
Source: MetaCyc

Reactions in order:
1. H+ + L-citrulline + phosphate <=> L-ornithine + carbamoyl phosphate (EC 2.1.3.3; ORNCARBAMTRANSFER-RXN)
   enzyme: ornithine carbamoyltransferase [Arabidopsis thaliana], encoded by OTC (At1g75330)
   enzyme: ornithine carbamoyltransferase [Homo sapiens], encoded by OTC (P00480); activated by 2-mercaptoethanol; inhibited by Zn2+, L-norvaline (competitive), L-dithiothreitol; located in cytoplasm, mitochondrial lumen, mitochondrion
   enzyme: L-ornithine carbamoyltransferase [Sulfolobus acidocaldarius], encoded by argF (Saci_1408)
   enzyme: ornithine carbamoyltransferase, catabolic [Halobacterium salinarum], encoded by arcB (VNG_6315G); activated by L-arginine; inhibited by GTP, phosphate, AMP, ADP, ATP, CTP, UTP; located in cytosol
   enzyme: ornithine carbamoyltransferase, gene not recorded
   enzyme: ornithine carbamoyltransferase [Escherichia coli], encoded by argI (b4254); inhibited by L-norvaline, a sulfhydryl reagent, Zn2+ (competitive), phosphate, N-δ-(phosphonoacetyl)-L-ornithine; located in cytosol
   enzyme: ornithine carbamoyltransferase, catabolic [Mycoplasma pneumoniae], encoded by arcB (MPN_306); located in cytosol
   enzyme: ornithine carbamoyltransferase [Escherichia coli], encoded by argF (b0273); inhibited by N-δ-(phosphonoacetyl)-L-ornithine, a sulfhydryl reagent, Zn2+ (competitive); located in cytosol
   enzyme: ornithine carbamoyltransferase [Saccharomyces cerevisiae], encoded by ARG3 (YJL088W)
   enzyme: ornithine carbamoyltransferase, catabolic [Bacillus subtilis], encoded by argF; located in cytosol
2. carbamoyl phosphate + ADP <=> carbamate + ATP (EC 2.7.2; RXN-14196)
   enzyme: carbamate kinase [Halobacterium salinarum], encoded by arcC (VNG_6316G)
   enzyme: carbamate phosphorylase [Streptomyces sp. K01-0509], encoded by gdnR (K4JEX9)
3. carbamate + 2 H+ => CO2 + ammonium (EC 4.2.1.104; RXN0-5222; spontaneous)
   enzyme: cyanase [Ustilago maydis], encoded by cyn1 (UMAG_11378)

Genes (8): OTC, argF, arcB, argI, ARG3, arcC, gdnR, cyn1

Identifier: CITRULLINE-DEG-PWY
Pathway class: Other Amino Acid Degradation
Part of: L-arginine degradation V (arginine deiminase pathway)
Expected taxonomic range: Archaea; Eukaryota; Bacteria
Key reactions: ornithine carbamoyltransferase, catabolic
References: PMID 15939575, 10733246, 10359490, 12706792, 977548, 690081, 2843090, 5903088, 10987149, 11575720, 3806049, 6312311, 8278506, 5335895, 4436643, 10561504, 5911610, 12999794, 2228433, 6303241, 3129535, 126306, 6438064, 100070, 8914525, 7866382

Summary:
The citrulline degradation pathway is widely distributed among prokaryotic organisms, often associated with the degradation of arginine into citrulline (see L-arginine degradation V (arginine deiminase pathway)), it has been detected in lactic bacteria [PMID 10359490, 10733246, 15939575], bacilli [PMID 4436643, 690081], Pseudomonas spp. [PMID 6438064, 3129535], Aeromonas spp. [PMID 6303241], clostridia [PMID 12999794, 5335895], Mycoplasma spp. [PMID 5911610, 126306, 6438064, 3806049], streptococci [PMID 2843090], Spiroplasma spp. [Igwebe78], Spirochaeta spp. [PMID 977548], halobacteria [PMID 5903088], and cyanobacteria [PMID 100070].

In addition, the pathway is also present in some primitive eukaryotic protozoans, including Trichomonas vaginalis [PMID 6312311], Tritrichomonas suis [PMID 7866382], Hexamita inflata [PMID 12706792], and Giardia intestinalis, in which it plays a significant role in energy metabolism, providing a route for anaerobic substrate level phosphorylation [PMID 2228433].

The enzymes of this pathway, as well as arginine deiminase, have also been found in Arabidopsis thaliana col, and it was shown that Arabidopsis chloroplasts can metabolize arginine and citrulline all the way to CO2. However, since Arabidopsis rarely encounters exogenous citrulline, it is thought that in this organism the pathway may serve as a means for extracting nitrogen from endogenous sources [PMID 8278506]. The ornithine carbamoyltransferase (OTC) has been identified from a T-DNA-tagged mutant of Arabidopsis and has been shown to be encoded by a gene that overlaps with another, unrelated gene (AUL1), one of the rare cases of gene convergence observed in Arabidopsis thaliana [PMID 10561504]. Ornithine carbamoyltransferase has also been cloned from other plant sources such as Pisum sativum [PMID 8914525] and Canavalia lineata [PMID 10987149] [PMID 11575720].

Bacteria that employ this pathway use the enzyme ornithine carbamoyltransferase to convert L-citrulline to L-ornithine and carbamoyl-phosphate. The later is then broken into ammonia and CO2 in an ATP-forming reaction, catalyzed by the enzyme carbamate kinase, providing the bacteria with energy, carbon and nitrogen.

While this pathway is a subset of the arginine deiminase pathway, some of the organisms that employ it lack the enzyme arginine deiminase (for example, Oenococcus oeni [PMID 15939575]), and thus are not able to utilize arginine, making this a distinct pathway.
